References for The Kinase/Phosphatase/Cyclic-GMP Synthase/Cyclic di-GMP Hydrolase (KPSH) Family (TC 9.B.34)

Hu, L., C.J. Grim, A.A. Franco, K.G. Jarvis, V. Sathyamoorthy, M.H. Kothary, B.A. McCardell, and B.D. Tall. (2015). Analysis of the cellulose synthase operon genes, bcsA, bcsB, and bcsC in Cronobacter species: Prevalence among species and their roles in biofilm formation and cell-cell aggregation. Food Microbiol 52: 97-105.
Imai, T., S.J. Sun, Y. Horikawa, M. Wada, and J. Sugiyama. (2014). Functional reconstitution of cellulose synthase in Escherichia coli. Biomacromolecules 15: 4206-4213.
Mansour, N.M., M. Sawhney, D.G. Tamang, C. Vogl, and M.H. Saier, Jr. (2007). The bile/arsenite/riboflavin transporter (BART) superfamily. FEBS J. 274: 612-629.
Omadjela, O., A. Narahari, J. Strumillo, H. Mélida, O. Mazur, V. Bulone, and J. Zimmer. (2013). BcsA and BcsB form the catalytically active core of bacterial cellulose synthase sufficient for in vitro cellulose synthesis. Proc. Natl. Acad. Sci. USA 110: 17856-17861.
Römling, U. and M.Y. Galperin. (2015). Bacterial cellulose biosynthesis: diversity of operons, subunits, products, and functions. Trends Microbiol. 23: 545-557.
Zogaj, X., M. Nimtz, M. Rohde, W. Bokranz, and U. Römling. (2001). The multicellular morphotypes of Salmonella typhimurium and Escherichia coli produce cellulose as the second component of the extracellular matrix. Mol. Microbiol. 39: 1452-1463.